CENPB: innate immunity interactions
Curated in InnateDB. Organism: Homo sapiens.

ZNF707 interacts with CENPB (physical association). anti tag coimmunoprecipitation, epithelial cell, embryonic kidney cell line, PMID 26186194